OPC8-trans-2-enoyl-CoA (cpd22979) in ModelSEED biochemistry

formula C39H58N7O18P3S, charge -4, mass 1041.0; SMILES CC/C=C\C[C@@H]1C(=O)CC[C@@H]1CCCCC/C=C/C(=O)SCCNC(=O)CCNC(=O)[C@H](O)C(C)(C)COP(=O)([O-])OP(=O)([O-])OC[C@H]1O[C@@H](n2cnc3c(N)ncnc32)[C@H](O)[C@@H]1OP(=O)([O-])[O-]; InChIKey WDBPMRZYBZCIQE-DZXUBONNSA-J

Synonyms: 3-oxo-2-(cis-2'-pentenyl)-cyclopentane-1-(E-octa-2-enoyl)-CoA

MetaCyc CPD-11518

Formed in:
- O2 + OPC8-CoA => H2O2 + OPC8-trans-2-enoyl-CoA (rxn21058, EC 1.3.3.6)
- OPC8-3-hydroxyacyl-CoA <=> H2O + OPC8-trans-2-enoyl-CoA (rxn21060, EC 4.2.1.17)
Consumed in:
- FADH2 + OPC8-trans-2-enoyl-CoA => FAD + OPC8-CoA (rxn32032, EC 1.3.3.6)